Data on one enzyme class from the literature (BRENDA) (part 4 of 6)
Reaction: UDP-alpha-D-glucose + 2 NAD+ + H2O = UDP-alpha-D-glucuronate + 2 NADH + 2 H+

Function (continued):
- physiological function (knocking out UGDH in highly metastatic 6DT-1 breast cancer cells impairs migration ability without affecting in vitro proliferation. UGDH-KO results in significantly decreased metastatic capacity in vivo when the cells are orthotopically injected in syngeneic mice); Mus musculus [Teoh 2020]
- physiological function (precise allelic exchange mutagenesis of isoform hasB in strain 5448, a representative of the globally disseminated M1T1 serotype, does not abolish hyaluronic acid capsule synthesis due to presence of paralog HasB2. Mutagenesis of HasB2 alone slightly decreases capsule abundance. A HasB HasB2 double mutant becomes completely acapsular); Streptococcus pyogenes M1 GAS, Streptococcus pyogenes [Cole 2012]
- physiological function (the ectopic overexpression of UGDH4 in Arabidopsis thaliana significantly increases the contents of hemicellulose and soluble sugar); Phyllostachys edulis [Yang 2020]
- physiological function (the enzme synthesize UDP-glucuronate, a key sugar nucleotide involved in biosynthesis of the plant cell wall, the LgUGDH gene plays a role in controlling the biosynthesis of secondary cell walls); Larix gmelinii [Li 2017]
- physiological function (the enzyme is involved in protein N-glycosylation); Haloferax volcanii [Yurist-Doutsch 2010]
- physiological function (the enzyme is involved in the biosnthesis of the Ss sphingan biopolymer); Sphingomonas sanxanigenens [Wu 2015]
- physiological function (the enzyme provides UDP-glucuronic acid for the synthesis of the exopolysaccharide gellan); Sphingomonas elodea [Barbas 2013]
- physiological function (transgenic Arabidopsis lines overexpressing GH_D12G1806 have longer root lengths and higher gene expression level than the wild-type plants of Columbia-0. At flowering stage, the number of trichomes on the sepals of transgenic lines increases significantly, to about 155% of that of the control plants. Compared with the Col-0, most of the trichomes on the main stem of transgenic lines show bifurcated phenotypes); Gossypium hirsutum [Jia 2020]
- physiological function epirubicin accumulation increases and apoptosis decreases during UGDH knockdown. Hyaluronan-coated matrix increases and a positive modulation of autophagy is detected. Higher levels of UGDH are correlated with worse prognosis in triple-negative breast cancer patients that receive chemotherapy. High expression of UGDH is found in tumoral tissue from HER2--patients. UGDH knockdown contributes to epirubicin resistance; Homo sapiens [Vitale 2021]

Expression:
- up-regulated (dihydrotestosterone increases UGDH expression 2.5fold in androgen-dependent cells. However, upregulation of UGDH does not affect hyaluronan synthase expression or enhance hyaluronan production); Homo sapiens [Wei 2009]
- up-regulated (expression of UDP-glucose dehydrogenase is up-regulated in highly metastatic ovarian cancer TOV-21G cells); Homo sapiens [Lin 2020]
- up-regulated (expression of Ugd is induced by polymyxin B through RppA, a putative response regulator of the bacterial two-component system); Proteus mirabilis [Jiang 2010]

Localisation:
- cell wall; Larix gmelinii [Li 2017]
- cytoplasm (isoform UGDH4-GFP fusion proteins are localized in the cytoplasm); Phyllostachys edulis [Yang 2020]
- cytosol; Glycine max [Stewart 1999]
- cytosol (recombinant fusion protein); Escherichia coli [Sieberth 1995]
- membrane; Gossypium hirsutum [Jia 2020]
- microsome; Rattus norvegicus [Reen 1993]

Source tissue:
- the LgUGDH gene is expressed in all larch plant organs, primarily in the larch stems, in addition to its roots and leaves; Larix gmelinii [Li 2017]
- the organism grows optimally in 1.7-2.5 M NaCl; Haloferax volcanii [Kandiba 2016]
- the organism grows optimally in 3-5 M NaCl, requiring the higher salinity for proper growth and cell shape; Halobacterium salinarum [Kandiba 2016]
- 4T1 cell; Mus musculus [Teoh 2020]
- 6DT1 cell; Mus musculus [Teoh 2020]
- breast; Homo sapiens [Arnold 2020]
- cartilage; Gallus gallus [Neufeld 1965]
- cell culture; Zea mays, Homo sapiens [Kaerkoenen 2006, Hyde 2013]
- cell suspension culture; Phaseolus vulgaris [Robertson 1996]
- chondrocyte (articular chondrocyte); Oryctolagus cuniculus [Maneix 2008]
- chondrocyte (overexpression of c-Krox in articular chondrocytes depresses both UDPGD mRNA steady-state level and protein expression); Oryctolagus cuniculus [Beauchef 2005]
- embryo (silencing of UGDH decreases glycosaminoglycan synthesis causing severe embryonic malformations because of defective gastrulation process. Overexpression of the enzyme from Xenopus laevis in human smooth muscle cells increases the accumulation of hyaluronan); Xenopus laevis [Vigetti 2006]
- fibroblast (primary fivbroblast); Homo sapiens [Hengel 2020]
- fibroblast cell line (enzyme activity depends on growth phase of the culture); Homo sapiens [Grubb 1993]
- flower (the abundance of enzyme mRNA in pistils is more than 3fold greater than that in other parts, and the abundance in stamens and calyx tubes is relatively high compared with that in sepals and petals); Prunus persica [Sato 2013]
- fruit (changes in the mRNA level during peach fruit development correspond to changes in the amount of cell wall material and the cell wall uronic acid content. These are greater in the fruits of the commercial cultivars compared with the Japanese native peach cultivars, and the expression of enzyme is higher in the fruits of the commercial cultivars); Prunus persica [Sato 2013]
- leaf; Zea mays, Larix gmelinii [Kaerkoenen 2005, Kaerkoenen 2006, Li 2017]
- leaf (the level of mRNA in immature leaves is much higher than that in mature leaves); Prunus persica [Sato 2013]
- leaf (young leaf); Populus tremula x Populus tremuloides [Johansson 2002]
- liver; Bos taurus, Rattus norvegicus, Cavia porcellus, Capra hircus [Druzhinina 1975, Sivaswami 1972, Molz 1971, Neufeld 1965, Strominger 1957, Reen 1993, Hempel 1994, Banerjee 2011]
- liver (high expression level); Homo sapiens [Wei 2009]
- LNCaP cell; Homo sapiens [Wei 2009]
- MCF-7 cell; Homo sapiens [Hwang 2008]
- MDA-MB-231 cell; Homo sapiens [Vitale 2021, Arnold 2020]
- MVT-1 cell; Mus musculus [Teoh 2020]
- oocyte; Caenorhabditis elegans [Hwang 2002]
- PC-3M-LN4 cell (prostate tumor cell line derived from PC-3 cells); Homo sapiens [Wei 2009]
- pollen; Lilium longiflorum [Davies 1972]
- prostate (high expression level); Homo sapiens [Wei 2009]
- prostate cancer cell; Homo sapiens [Wei 2009]
- prostate gland (increased UGDH expression in cancerous acini and decreased expression in normal-appearing acini of the same prostate relative to acini of non-cancerous prostates); Homo sapiens [Huang 2009]
- root; Arabidopsis thaliana, Larix gmelinii [Siddique 2009, Li 2017]
- root nodule; Glycine max [Stewart 1999]
- seedling; Arabidopsis thaliana [Siddique 2009]
- skin; Rattus norvegicus [Molz 1971]
- small intestine; Cavia porcellus [Reen 1993]
- stem; Saccharum spp., Larix gmelinii [Turner 2002, Li 2017]
- stem (identification of nine putative UGDH genes, more than 77% of the genes are predominantly expressed in the stem); Phyllostachys edulis [Yang 2020]
- TOV-21G cell; Homo sapiens [Lin 2020]
- vulva (enzyme activity increases dramatically in a special subset of vulval cells during vulval morphogenesis); Caenorhabditis elegans [Hwang 2002]
- xylem (differentiating); Populus tremula x Populus tremuloides [Johansson 2002]
- ZR-75-1 cell (siRNA for the human enzyme is put into a pRNA-U6.1/Neo vector and chemically transfected into bresat cancer cells. The UGDH siRNA plasmid then knocks down UGDH expression in ZR-75-1 cells); Homo sapiens [Huh 2005b]

Post-translational modification:
- phosphoprotein (possible role of Ugd phosphorylation in the production of a constitutively expressed capsular polysaccharide, no role for phosphorylation in modulating activity of Ugd. Escherichia coli might contain two bacterial tyrosine kinases, analysis of kinase deletion mutants of Escherichia coli strains, overview); Escherichia coli [Mainprize 2013]
- phosphoprotein (tyrosine phosphorylation in the activation of Ugd of Escherichia coli K12. Possible role of Ugd phosphorylation in the production of a constitutively expressed capsular polysaccharide (CPS), no role for phosphorylation in modulating activity of Ugd. Escherichia coli might contain two bacterial tyrosine kinases, analysis of kinase deletion mutants of Escherichia coli strains, overview); Escherichia coli [Mainprize 2013]

Variants:
- UDP-glucose dehydrogenase mutants are engineered to perturb hexamer:dimer quaternary structure equilibrium. Dimeric species of UGDH have reduced activity in vitro and in supporting hyaluronan production by cultured cells. The purified enzymes reveal a significant decrease in the enzymatic activity of the obligate dimer and hexamer mutants. The activity of the truncated DELTA132 mutant is negligible. The half-life of UGDH catalytic activity in vitro is reduced by mutations at the dimer interface; Homo sapiens [Hyde 2013]
- UGDH overexpression stimulates hyaluronan production in HEK293 cells; Homo sapiens [Wei 2009]
- comparison of sequence homologies with bacterial enzymes; Bos taurus [Hempel 1994]
- construction by Tn5 transposon mutagenesis of a knockout mutant of ugd, that is extremely sensitive to polymyxin B, presumably because of alterations in lipopolysaccharide structure and cell surface architecture in the mutant. The mutant is defective in swarming, expresses lower levels of virulence factor hemolysin, and has lower cell invasion ability. Complementation of the ugd or galU mutant with the full-length ugd gene leads to the restoration of wild-type phenotypic traits, phenotype, overview; Proteus mirabilis [Jiang 2010]
- differences in host colonization between wild-type and UDPDH mutant; Aliivibrio fischeri [Ariyakumar 2009]
- enzyme Ugd from Escherichia coli K-12 can functionally replace enzyme Ugd from Escherichia coli serotype K30 in biosynthesis of K30 capsular polysaccharide; Escherichia coli [Mainprize 2013]
- inactivation of gene Ugd(BCAL2946) results in increased sensitivity to polymyxin B and this sensitivity can be overcome when either genes Ugd(BCAL2946) or Ugd(BCAM0855) but not gene ugd(BCAM2034) is expressed from plasmids. Growth of a conditional Ugd(BCAL2946) mutant, created in the DELTAUgd(BCAM0855) background, is significantly impaired under non-permissive conditions. Growth can be rescued by either Ugd(BCAL2946) or Ugd(BCAM0855) expressed in trans, but not by Ugd(BCAM2034); Burkholderia cenocepacia J2315 [Loutet 2009]
- introduction of site-specific unnatural amino acids to facilitate crosslinking of monomeric subunits into predominantly obligate oligomeric species. Optimal crosslinking is achieved by encoding 4-benzoyl-L-phenylalanine at position 458, and exposing to long wavelength UV in the presence of substrate and cofactor. Purified hexameric complexes contain significant fractions of dimer and trimer (approximately 50%) along with another 10% tetramer and higher molecular mass species. Activity of the crosslinked enzyme is reduced by almost 60% relative to the uncrosslinked UGDH mutant; Homo sapiens [Grady 2016]
- mutant lacking PA2022 activity and double mutant lacking PA2022 and isoform PA3559 activity are more susceptible to chloramphenicol, ceffotaxime, and ampicillin; Pseudomonas aeruginosa [Hung 2007]
- mutant lacking PA3559 activity shows reduced resistance to polymyxin B; Pseudomonas aeruginosa [Hung 2007]
- overexpression of enzyme plus transformation of gene cluster for K5 polysaccharide production, 15fold increase in enzyme activity, decrease in K5 polysaccharide formation; Escherichia coli [Roman 2003]
- overexpression of the ugdG gene in Sphingomonas sanxanigenens results in increased sphingan Ss production and higher fermentation broth viscosity. The weightaverage molecular weight of polymer Ss from the recombinant strain is higher and the viscosity is higher than those from the wild-type strain at a shear rate of 1 rev/min; Sphingomonas sanxanigenens [Wu 2015]
- perturbation caused by the mutation of a residue at a considerably distant location from the oligomeric interfaces is preferentially distributed throughout specific sites, especially the large flexible regions in the hUGDH structure, thereby changing the motional fluctuation pattern at the oligomeric interfaces. A large-magnitude cooperative motion at the oligomeric interfaces is a critical factor in interfering with the hexamer formation of the enzyme. Structural stability at the dimeric interface is necessary to retain the hexameric structure of UGDH; Homo sapiens [Lee 2009]
- A104L (ubstitution introduced to fill a cavity in the E state and sterically prevent repacking of the core into the inactive Eomega state. Mutant A104L does not show hysteresis or negative cooperativity, binds UDP-xylose with lower affinity and the inhibition is no longer cooperative); Homo sapiens [Beattie 2018]
- A136M (mutant does not exhibit substrate cooperativity. The inhibitor affinity of A136M is reduced 14fold and does not exhibit hysteresis. Substitution disrupts NAD+-induced negative cooperativity); Homo sapiens [Beattie 2017]
- A222Q/S233G (is a dimer in solution); Homo sapiens [Lee 2009]
- A222Q/S233G (mutation does not affect expression, stability, and secondary structure. Mutant protein is a dimer and catalytic active, with increased Km values for substrates); Homo sapiens [Huh 2007]
- A44V (mutation is the genetic cause of a developmental epileptic encephalopathy in a consanguineous Palestinian family with three affected siblings. The A44V variant is also found in two additional families from Puerto Rico and from Spain); Homo sapiens [Hengel 2020]
- C260A (mutation of the essential Cys residue. The C260A mutant and wild-type are then co-expressed in vivo via a single-crossover homologous recombination method. The resulting strain produces an amide derivative of hyaluronan); Streptococcus equi subsp. zooepidemicus [Chen 2019]
- C260A (no oxidation of UDP-glucose to glucuronic acid, but capable of both reducing the aldehyde intermediate and oxidizing the hydrated form of the aldehyde intermediate, protein is expressed in inclusion bodies); Streptococcus pyogenes [Ge 2004]
- C276A (is a hexamer-dimer mixture); Homo sapiens [Lee 2009]
- C276A (site-directed mutagenesis, strong decrease in specific activity); Homo sapiens [Easley 2007]
- C276E (activity is not measurable at pH 8.7, 22°C); Homo sapiens [Huh 2005a]
- C276G (activity is not measurable at pH 8.7, 22°C); Homo sapiens [Huh 2005a]
- C276K (activity is not measurable at pH 8.7, 22°C); Homo sapiens [Huh 2005a]
- C276L (activity is not measurable at pH 8.7, 22°C); Homo sapiens [Huh 2005a]
- C276S (is a hexamer); Homo sapiens [Lee 2009]
- C276S (no enzymic activity, affinity for NAD+ similar to wild-type, retains predominantly hexameric structure); Homo sapiens [Sommer 2004]
- C276S (site-directed mutagenesis, strong decrease in specific activity); Homo sapiens [Easley 2007]
- C276Y (activity is not measurable at pH 8.7, 22°C); Homo sapiens [Huh 2005a]
- D280A (extremely poor enzymic activity); Homo sapiens [Egger 2012]
- D280E (site-directed mutagenesis, 3-fold increase in Km for UDP-glucose and a 2-fold reduced Vmax relative to that of the wild type); Homo sapiens [Easley 2007]
- D280N (an inactive UGDH mutant); Homo sapiens [Wei 2009]
- D280N (shows, exclusively, a hexameric quaternary structure in solution); Homo sapiens [Lee 2009]
- D280N (site-directed mutagenesis, putative active site residue, mutation severly impairs enzyme function); Homo sapiens [Easley 2007]
- DELTA132 (deletion of residue Val132 from the Thr131 loop to approximate an intermediate state in the allosteric transition. The crystal structure of the deletion construct reveals an open conformation that relaxes steric constraints and facilitates repacking of the protein core. The open conformation stabilizes the construct as a hexamer with point group symmetry 32, similar to that of the active complex. The DELTA132 and UDP-alpha-D-xylose-inhibited structures have similar hexamer-building interfaces); Homo sapiens [Sennett 2011]
- E110A (site-directed mutagenesis, the mutant, although dimeric in the apo form, exhibits only about 50% reduction in Vmax, but is highly unstable in solution and in cultured cells so it cannot be evaluated unambiguously); Homo sapiens [Hyde 2013]
- E141Q (kcat-value 10fold lower than wild-type); Streptococcus pyogenes [Ge 2004]
- E145Q (kcat-value 10fold lower than wild-type); Streptococcus pyogenes [Ge 2004]
- E161Q (hydrolysis step becomes completely rate-limiting so that a thioester enzyme intermediate accumulates at steady state. Crystallization of E161Q in the presence of 5 mM UDP-glucose and 2 mM NAD results in trapping a thiohemiacetal enzyme intermediate); Homo sapiens [Egger 2012]
- G13E (normal expression and stability of mutant, no enzymic activity, no photoaffinity labeling with nicotinamide 2-azidoadenosine dinucleotide); Homo sapiens [Huh 2004]
- I331D (hypomorphic loss-of-function mutation jekyll m151. contrary to humans, homozygous mutant larvae do not show signs of increased c-fos expression at basal state); Danio rerio [Hengel 2020]
- K220A (extremely poor enzymic activity); Homo sapiens [Egger 2012]
- K220A (shows, exclusively, a hexameric quaternary structure in solution); Homo sapiens [Lee 2009]
- K220A (site-directed mutagenesis, putative active site residue, mutation severly impairs enzyme function); Homo sapiens [Easley 2007]
- K220H (site-directed mutagenesis, putative active site residue, mutation severly impairs enzyme function); Homo sapiens [Easley 2007]
- K220R (site-directed mutagenesis, putative active site residue, mutation severly impairs enzyme function); Homo sapiens [Easley 2007]
- K279A (is essentially a dimer); Homo sapiens [Lee 2009]
- K279A (no enzymic activity, affinity for NAD+ similar to wild-type, almost exclusively found as dimer); Homo sapiens [Sommer 2004]
- K279A (site-directed mutagenesis, strong decrease in specific activity); Homo sapiens [Easley 2007]
- K323A (site-directed mutagenesis, the mutant shows altered kinetics compared to the wild-type enzyme); Escherichia coli [Mainprize 2013]
- K339A (is a dimer); Homo sapiens [Lee 2009]
- K339A (site-directed mutagenesis, 165fold decrease in affinity for UDP-glucose. Mutant forms a dimer, in contrast to hexameric wild-type); Homo sapiens [Easley 2007]
- K94E (mutation in the hexamer-building interface, generates a stable enzyme dimer. 160fold decrease in kcat value); Homo sapiens [Sennett 2012]
- K94E (substitution prevents hexamer formation. Mutant does not display hysteresis); Homo sapiens [Kadirvelraj 2013]
- N224A (steady-state kinetic parameters are within an order of magnitude of the native enzyme); Homo sapiens [Egger 2012]
- R324A (site-directed mutagenesis, the mutant purifies in much lower amounts relative to wild-type and is prone to degradation and has negligible activity); Escherichia coli [Mainprize 2013]
- T118A (160fold reduction of kcat value); Streptococcus pyogenes [Ge 2004]
- T131S (steady-state kinetic parameters are within an order of magnitude of the native enzyme); Homo sapiens [Egger 2012]
- T325A (site-directed mutagenesis, the mutant occurs as dimeric species that can be induced to form hexamers in the ternary complex with substrate and cofactor. The inducible hexamer shows that upon increasing enzyme concentration, which favors the hexameric species, activity is modestly decreased and exhibits cooperativity. The T325A mutant is significantly less efficient in promoting downstream hyaluronan production by HEK293 cells than the wild-type. The activity of the T325A mutant is the most labile, with a half-life of only 24 h that is not extended significantly by substrate and cofactor addition); Homo sapiens [Hyde 2013]
- T325D (site-directed mutagenesis, the mutant yields exclusively dimeric species. The T325D mutant is significantly less efficient in promoting downstream hyaluronan production by HEK293 cells than the wild-type. UGDH T325D retains its activity similarly to the wild-type enzyme but does not exhibit increased stability in the abortive ternary complex); Homo sapiens [Hyde 2013]
- Y10F (mutation in GXGYXG consensus motif, 9% residual activity. Tyr10 plays a catalytic role in the final hydrolysis step. Upon release of NADH after the second oxidation step, Tyr10 may work as a proton conveyer from the aqueous hydrogen-bonding proton wire system to the hydrolytic site); Burkholderia cepacia [Rocha 2011]
- Y10K (mutation in GXGYXG consensus motif, 2% residual activity); Burkholderia cepacia [Rocha 2011]
- Y10S (mutation in GXGYXG consensus motif, 3% residual activity); Burkholderia cepacia [Rocha 2011]
- Y71F (site-directed mutagenesis, the mutant shows unaltered catalytic activity); Escherichia coli [Mainprize 2013]

Enzyme: EC 1.1.1.22: UDP-glucose 6-dehydrogenase.

References:
[Druzhinina 1975] Druzhinina, T.N.; Kusov, Y.Y.; Shibaev, V.N.; Kochetkov, N.K.; Biely, P.; Biochim. Biophys. Acta 381, 301-307 (1975) Uridine diphosphate 2-deoxyglucose. Chemical synthesis, enzymic oxidation and epimerization
[Davies 1972] Davies, M.D.; Dickinson, D.B. Properties of uridine diphosphoglucose dehydrogenase from pollen of Lilium longiflorum (1972), Arch. Biochem. Biophys., 152, 53-61.
[Sivaswami 1972] Sivaswami, A.; Kelkar, S.M.; Nadkarni, G.B. Uridine diphosphoglucose dehydrogenase from rat liver: purification and effect of pH on regulatory properties (1972), Biochim. Biophys. Acta, 276, 43-52.
[Molz 1971] Molz, R.J.; Danishefsky, I. Uridine diphosphate glucose dehydrogenase of rat tissue (1971), Biochim. Biophys. Acta, 250, 6-13.
[Neufeld 1965] Neufeld, E.F.; Hall, C.W. Inhibition of the UDP-D-glucose dehydrogenase by UDP-D-xylose: a possible regulatory mechanism (1965), Biochem. Biophys. Res. Commun., 19, 456-461.
[Strominger 1957] Strominger, J.L.; Maxwell, E.S.; Axelrod, J.; Kalckar, H.M. Enzymatic formation of uridine diphosphoglucuronic acid (1957), J. Biol. Chem., 224, 79-90.
[Robertson 1996] Robertson, D.; Smith, C; Bolwell, G.P. Inducible UDP-glucose dehydrogenase from french bean (Phaseolus vulgaris L.) locates to vascular tissue and has alcohol dehydrogenase activity (1996), Biochem. J., 313, 311-317.
[Reen 1993] Reen, R.K.; Jamwal, D.S.; Taneja, S.C.; Koul, J.L.; Dubey, R.K.; Wiebel, F.J.; Singh, J. Impairment of UDP-glucose dehydrogenase and glucuronidation activities in liver and small intestine of rat and guinea pig in vitro by piperine (1993), Biochem. Pharmacol., 46, 229-238.
[Grubb 1993] Grubb, M.F.; Kasofsky, J.; Strong, J.; Anderson, L.W.; Cysyk, R.L. Serum stimulation of UDP-glucose dehydrogenase activity in swiss 3T3 fibroblasts (1993), Biochem. Mol. Biol. Int., 30, 819-827.
[Sieberth 1995] Sieberth, V.; Rigg, G.P.; Roberts, I.S.; Jann, K. Expression and characterization of UDPGlc dehydrogenase (Kfid), which is encoded in the type-specific region 2 of the Escherichia coli K5 capsule genes (1995), J. Bacteriol., 177, 4562-4565.
[Hempel 1994] Hempel, J.; Perozich, J.; Romovacek, H.; Hinich, A.; Kuo, I.; Feingold, D.S. UDP-glucose dehydrogenase from bovine liver: primary structure and relationship to other dehydrogenases (1994), Protein Sci., 3, 1074-1080.
[Stewart 1999] Stewart, D.C.; Copeland, L. Kinetic properties of UDP-glucose dehydrogenase from soybean nodules (1999), Plant Sci., 147, 119-125.
[Turner 2002] Turner, W.; Botha, F.C. Purification and kinetic properties of UDP-glucose dehydrogenase from sugarcane (2002), Arch. Biochem. Biophys., 407, 209-216.
[Roman 2003] Roman, E.; Roberts, I.; Lidholt, K.; Kusche-Gullberg, M. Overexpression of UDP-glucose dehydrogenase in Escherichia coli results in decreased biosynthesis of K5 polysaccharide (2003), Biochem. J., 374, 767-772.
[Johansson 2002] Johansson, H.; Sterky, F.; Amini, B.; Lundeberg, J.; Kleczkowski, L.A. Molecular cloning and characterization of a cDNA encoding poplar UDP-glucose dehydrogenase, a key gene of hemicellulose/pectin formation (2002), Biochim. Biophys. Acta, 1576, 53-58.
[Ge 2004] Ge, X.; Penney, L.C.; van de Rijn, I.; Tanner, M.E. Active site residues and mechanism of UDP-glucose dehydrogenase (2004), Eur. J. Biochem., 271, 14-22.
[Sommer 2004] Sommer, B.J.; Barycki, J.J.; Simpson, M.A. Characterization of human UDP-glucose dehydrogenase. CYS-276 is required for the second of two successive oxidations (2004), J. Biol. Chem., 279, 23590-23596.
[Huh 2004] Huh, J.W.; Yoon, H.Y.; Lee, H.J.; Choi, W.B.; Yang, S.J.; Cho, S.W. Importance of Gly-13 for the coenzyme binding of human UDP-glucose dehydrogenase (2004), J. Biol. Chem., 279, 37491-37498.
[Hwang 2002] Hwang, H.Y.; Horvitz, H.R. The Caenorhabditis elegans vulval morphogenesis gene sqv-4 encodes a UDP-glucose dehydrogenase that is temporally and spatially regulated (2002), Proc. Natl. Acad. Sci. USA, 99, 14224-14229.
[Beauchef 2005] Beauchef, G.; Kypriotou, M.; Chadjichristos, C.; Widom, R.L.; Poree, B.; Renard, E.; Moslemi, S.; Wegrowski, Y.; Maquart, F.X.; Pujol, J.P.; Galera, P. c-Krox down-regulates the expression of UDP-glucose dehydrogenase in chondrocytes (2005), Biochem. Biophys. Res. Commun., 333, 1123-1131.
[Kaerkoenen 2005] Kaerkoenen, A.; Murigneux, A.; Martinant, J.P.; Pepey, E.; Tatout, C.; Dudley, B.J.; Fry, S.C. UDP-glucose dehydrogenases of maize: a role in cell wall pentose biosynthesis (2005), Biochem. J., 391, 409-415.
[Huh 2005a] Huh, J.W.; Lee, H.J.; Choi, M.M.; Yang, S.J.; Yoon, S.Y.; Kim, D.W.; Kim, S.Y.; Choi, S.Y.; Cho, S.W. Identification of a UDP-glucose-binding site of human UDP-glucose dehydrogenase by photoaffinity labeling and cassette mutagenesis (2005), Bioconjug. Chem., 16, 710-716.
[Huh 2005b] Huh, J.W.; Choi, M.M.; Yang, S.J.; Yoon, S.Y.; Choi, S.Y.; Cho, S.W. Inhibition of human UDP-glucose dehydrogenase expression using siRNA expression vector in breast cancer cells (2005), Biotechnol. Lett., 27, 1229-1232.
[Vigetti 2006] Vigetti, D.; Ori, M.; Viola, M.; Genasetti, A.; Karousou, E.; Rizzi, M.; Pallotti, F.; Nardi, I.; Hascall, V.C.; De Luca, G.; Passi, A. Molecular cloning and characterization of UDP-glucose dehydrogenase from the amphibian Xenopus laevis and its involvement in hyaluronan synthesis (2006), J. Biol. Chem., 281, 8254-8263.
[Kaerkoenen 2006] Kaerkoenen, A.; Fry, S.C. Novel characteristics of UDP-glucose dehydrogenase activities in maize: non-involvement of alcohol dehydrogenases in cell wall polysaccharide biosynthesis (2006), Planta, 223, 858-870.
[Easley 2007] Easley, K.E.; Sommer, B.J.; Boanca, G.; Barycki, J.J.; Simpson, M.A. Characterization of human UDP-glucose dehydrogenase reveals critical catalytic roles for lysine 220 and aspartate 280 (2007), Biochemistry, 46, 369-378.
[Huh 2007] Huh, J.W.; Yang, S.J.; Hwang, E.Y.; Choi, M.M.; Lee, H.J.; Kim, E.A.; Choi, S.Y.; Choi, J.; Hong, H.N.; Cho, S.W. Alteration of the quaternary structure of human UDP-glucose dehydrogenase by a double mutation (2007), J. Biochem. Mol. Biol., 40, 690-696.
[Hung 2007] Hung, R.J.; Chien, H.S.; Lin, R.Z.; Lin, C.T.; Vatsyayan, J.; Peng, H.L.; Chang, H.Y. Comparative analysis of two UDP-glucose dehydrogenases in Pseudomonas aeruginosa PAO1 (2007), J. Biol. Chem., 282, 17738-17748.
[Maneix 2008] Maneix, L.; Beauchef, G.; Servent, A.; Wegrowski, Y.; Maquart, F.X.; Boujrad, N.; Flouriot, G.; Pujol, J.P.; Boumediene, K.; Galera, P.; Moslemi, S. 17Beta-oestradiol up-regulates the expression of a functional UDP-glucose dehydrogenase in articular chondrocytes: comparison with effects of cytokines and growth factors (2008), Rheumatology, 47, 281-288.
[Lee 2009] Lee, H.S.; Son, Y.J.; Chong, S.H.; Bae, J.Y.; Leem, C.H.; Jang, Y.J.; Choe, H. Computational analysis of the quaternary structural changes induced by point mutations in human UDP-glucose dehydrogenase (2009), Arch. Biochem. Biophys., 486, 35-43.
[Hwang 2008] Hwang, E.Y.; Huh, J.W.; Choi, M.M.; Choi, S.Y.; Hong, H.N.; Cho, S.W. Inhibitory effects of gallic acid and quercetin on UDP-glucose dehydrogenase activity (2008), FEBS Lett., 582, 3793-3797.
[Ariyakumar 2009] Ariyakumar, D.S.; Nishiguchi, M.K. Characterization of two host-specific genes, mannose-sensitive hemagglutinin (mshA) and uridyl phosphate dehydrogenase (UDPDH) that are involved in the Vibrio fischeri-Euprymna tasmanica mutualism (2009), FEMS Microbiol. Lett., 299, 65-73.
[Huang 2009] Huang, D.; Casale, G.P.; Tian, J.; Lele, S.M.; Pisarev, V.M.; Simpson, M.A.; Hemstreet, G.P. UDP-glucose dehydrogenase as a novel field-specific candidate biomarker of prostate cancer (2009), Int. J. Cancer, 126, 315-327.
[Loutet 2009] Loutet, S.A.; Bartholdson, S.J.; Govan, J.R.; Campopiano, D.J.; Valvano, M.A. Contributions of two UDP-glucose dehydrogenases to viability and polymyxin B resistance of Burkholderia cenocepacia (2009), Microbiology, 155, 2029-2039.
[Siddique 2009] Siddique, S.; Endres, S.; Atkins, J.M.; Szakasits, D.; Wieczorek, K.; Hofmann, J.; Blaukopf, C.; Urwin, P.E.; Tenhaken, R.; Grundler, F.M.; Kreil, D.P.; Bohlmann, H. Myo-inositol oxygenase genes are involved in the development of syncytia induced by Heterodera schachtii in Arabidopsis roots (2009), New Phytol., 184, 457-472.
[Jiang 2010] Jiang, S.S.; Lin, T.Y.; Wang, W.B.; Liu, M.C.; Hsueh, P.R.; Liaw, S.J. Characterization of UDP-glucose dehydrogenase and UDP-glucose pyrophosphorylase mutants of Proteus mirabilis: defectiveness in polymyxin B resistance, swarming, and virulence (2010), Antimicrob. Agents Chemother., 54, 2000-2009.
[Wei 2009] Wei, Q.; Galbenus, R.; Raza, A.; Cerny, R.L.; Simpson, M.A.; Cancer Res. 69, 2332-2339 (2009) Androgen-stimulated UDP-glucose dehydrogenase expression limits prostate androgen availability without impacting hyaluronan levels
[Sennett 2011] Sennett, N.C.; Kadirvelraj, R.; Wood, Z.A. Conformational flexibility in the allosteric regulation of human UDP-alpha-D-glucose 6-dehydrogenase (2011), Biochemistry, 50, 9651-9663.
[Sennett 2012] Sennett, N.C.; Kadirvelraj, R.; Wood, Z.A. Cofactor binding triggers a molecular switch to allosterically activate human UDP-alpha-D-glucose 6-dehydrogenase (2012), Biochemistry, 51, 9364-9374.
[Kadirvelraj 2013] Kadirvelraj, R.; Sennett, N.C.; Custer, G.S.; Phillips, R.S.; Wood, Z.A. Hysteresis and negative cooperativity in human UDP-glucose dehydrogenase (2013), Biochemistry, 52, 1456-1465.
[Rocha 2011] Rocha, J.; Popescu, A.O.; Borges, P.; Mil-Homens, D.; Moreira, L.M.; Sa-Correia, I.; Fialho, A.M.; Frazao, C. Structure of Burkholderia cepacia UDP-glucose dehydrogenase (UGD) BceC and role of Tyr10 in final hydrolysis of UGD thioester intermediate (2011), J. Bacteriol., 193, 3978-3987.
[Cole 2012] Cole, J.N.; Aziz, R.K.; Kuipers, K.; Timmer, A.M.; Nizet, V.; van Sorge, N.M. A conserved UDP-glucose dehydrogenase encoded outside the hasABC operon contributes to capsule biogenesis in group A Streptococcus (2012), J. Bacteriol., 194, 6154-6161.
[Egger 2012] Egger, S.; Chaikuad, A.; Klimacek, M.; Kavanagh, K.L.; Oppermann, U.; Nidetzky, B. Structural and kinetic evidence that catalytic reaction of human UDP-glucose 6-dehydrogenase involves covalent thiohemiacetal and thioester enzyme intermediates (2012), J. Biol. Chem., 287, 2119-2129.
[Banerjee 2011] Banerjee, N.; Bhattacharyya, D. UDP-glucose dehydrogenase from Capra hircus liver: Purification, partial characterization and evaluation as a coupling enzyme in UDP-galactose 4-epimerase assay (2011), J. Mol. Catal. B, 68, 37-43.
[Sato 2013] Sato, K.; Hihara, E.; Yamaguchi, M.; Kanahama, K.; Kanayama, Y. Possible role of a peach homolog of UDP-glucose dehydrogenase in fruit development (2013), Sci. Hortic., 150, 195-200.
[Yurist-Doutsch 2010] Yurist-Doutsch, S.; Magidovich, H.; Ventura, V.V.; Hitchen, P.G.; Dell, A.; Eichler, J. N-glycosylation in Archaea: on the coordinated actions of Haloferax volcanii AglF and AglM (2010), Mol. Microbiol., 75, 1047-1058.
[Wu 2015] Wu, M.; Huang, H.; Li, G.; Zhou, J.; Ma, T. Biochemical characterization and functional analysis of Udp-glucose dehydrogenase, in the synthesis of biopolymer Ss from Sphingomonas sanxanigenens NX02 (2015), Appl. Biochem. Microbiol., 51, 27-33.
[Barbas 2013] Barbas, A.; Popescu, A.; Frazao, C.; Arraiano, C.; Fialho, A. Rossmann-fold motifs can confer multiple functions to metabolic enzymes: RNA binding and ribonuclease activity of a UDP-glucose dehydrogenase (2013), Biochem. Biophys. Res. Commun., 430, 218-224.
[Li 2017] Li, N.; Chen, L.; Li, X.; Li, Q.; Zhang, W.; Takechi, K.; Takano, H.; Lin, X. Overexpression of UDP-glucose dehydrogenase from Larix gmelinii enhances growth and cold tolerance in transgenic Arabidopsis thaliana (2017), Biol. Plant., 61, 95-105.
[Mainprize 2013] Mainprize, I.L.; Bean, J.D.; Bouwman, C.; Kimber, M.S.; Whitfield, C.; J. Biol. Chem. 288, 23064-23074 (2013) The UDP-glucose dehydrogenase of Escherichia coli K-12 displays substrate inhibition by NAD that is relieved by nucleotide triphosphates
[Hyde 2013] Hyde, A.S.; Thelen, A.M.; Barycki, J.J.; Simpson, M.A. UDP-glucose dehydrogenase activity and optimal downstream cellular function require dynamic reorganization at the dimer-dimer subunit interfaces (2013), J. Biol. Chem., 288, 35049-35057.
[Kandiba 2016] Kandiba, L.; Eichler, J. AglM and VNG1048G, two haloarchaeal UDP-glucose dehydrogenases, show different salt-related behaviors (2016), Life, 6, pii: E31.
[Grady 2016] Grady, G.; Thelen, A.; Albers, J.; Ju, T.; Guo, J.; Barycki, J.J.; Simpson, M.A. Inhibiting hexamer disassembly of human UDP-glucose dehydrogenase by photoactivated amino acid cross-linking (2016), Biochemistry, 55, 3157-3164 .
[Beattie 2017] Beattie, N.; Keul, N.; Sidlo, A.; Wood, Z. Allostery and hysteresis are coupled in human UDP-glucose dehydrogenase (2017), Biochemistry, 56, 202-211 .
[Beattie 2018] Beattie, N.R.; Pioso, B.J.; Sidlo, A.M.; Keul, N.D.; Wood, Z.A. Hysteresis and allostery in human UDP-glucose dehydrogenase require a flexible protein core (2018), Biochemistry, 57, 6848-6859 .
[Vitale 2021] Vitale, D.L.; Caon, I.; Parnigoni, A.; Sevic, I.; Spinelli, F.M.; Icardi, A.; Passi, A.; Vigetti, D.; Alaniz, L. Initial identification of UDP-glucose dehydrogenase as a prognostic marker in breast cancer patients, which facilitates epirubicin resistance and regulates hyaluronan synthesis in MDA-MB-231 cells (2021), Biomolecules, 11, 246 .
[Teoh 2020] Teoh, S.T.; Ogrodzinski, M.P.; Lunt, S.Y. UDP-glucose 6-dehydrogenase knockout impairs migration and decreases in vivo metastatic ability of breast cancer cells (2020), Cancer Lett., 492, 21-30 .
[Jia 2020] Jia, T.; Ge, Q.; Zhang, S.; Zhang, Z.; Liu, A.; Fan, S.; Jiang, X.; Feng, Y.; Zhang, L.; Niu, D.; Huang, S.; Gong, W.; Yuan, Y.; Shang, H. UDP-glucose dehydrogenases identification, expression, and function analyses in upland cotton (Gossypium hirsutum) (2020), Front. Genet., 11, 597890 .
[Chen 2019] Chen, J.; Yu, Y.; Gao, J.; Yang, S. UDP-glucose dehydrogenase The first-step oxidation is an NAD+-dependent bimolecular nucleophilic substitution reaction (SN2) (2019), Int. J. Biol. Sci., 15, 341-350 .
[Lin 2020] Lin, L.H.; Chou, H.C.; Chang, S.J.; Liao, E.C.; Tsai, Y.T.; Wei, Y.S.; Chen, H.Y.; Lin, M.W.; Wang, Y.S.; Chien, Y.A.; Yu, X.R.; Chan, H.L. Targeting UDP-glucose dehydrogenase inhibits ovarian cancer growth and metastasis (2020), J. Cell. Mol. Med., 24, 11883-11902 .
[Hengel 2020] Hengel, H.; Bosso-Lefevre, C.; Grady, G.; Szenker-Ravi, E.; Li, H.; Pierce, S.; Lebigot, E.; Tan, T.T.; Eio, M.Y.; Narayanan, G.; Utami, K.H.; Yau, M.; Handal, N.; Deigendesch, W.; Keimer, R.; Marzouqa, H.M.; Gunay-Aygun, M.; Muriello, M.J.; Verhelst, H.; Weckhuysen, S.; Mahida, S.; Naidu, S.; Thomas, T.G. Loss-of-function mutations in UDP-glucose 6-dehydrogenase cause recessive developmental epileptic encephalopathy (2020), Nat. Commun., 11, 595 .
[Arnold 2020] Arnold, J.M.; Gu, F.; Ambati, C.R.; Rasaily, U.; Ramirez-Pena, E.; Joseph, R.; Manikkam, M.; San Martin, R.; Charles, C.; Pan, Y.; Chatterjee, S.S.; Den Hollander, P.; Zhang, W.; Nagi, C.; Sikora, A.G.; Rowley, D.; Putluri, N.; Zhang, X.H.; Karanam, B.; Mani, S.A.; Sreekumar, A. UDP-glucose 6-dehydrogenase regulates hyaluronic acid production and promotes breast cancer progression (2020), Oncogene, 39, 3089-3101 .
[Yang 2020] Yang, Y.; Kang, L.; Wu, R.; Chen, Y.; Lu, C. Genome-wide identification and characterization of UDP-glucose dehydrogenase family genes in moso bamboo and functional analysis of PeUGDH4 in hemicellulose synthesis (2020), Sci. Rep., 10, 10124 .